Transport, extracellular in Homo sapiens (part 14 of 15)
Subsystem of Swainston2016 - Reconstruction of human metabolic network (Recon 2.2) (BioModels MODEL1603150001), a genome-scale metabolic model of Homo sapiens. It holds 1472 reactions and 242 genes.

1241. glucosamine transport (uniport)
   D-glucosamine [extracellular space] <-> D-glucosamine [cytoplasm]
   Genes: SLC2A1 [HGNC:11005] or SLC2A2 [HGNC:11006] or SLC2A4 [HGNC:11009]
   Evidence: PMID 11882499, 12135767, 12750891, 1701966, 2182619, 2656669, 3103217, 3399500, 3839598, 7926364, 9770484

1242. globoside transport
   N-acetyl-beta-D-galactosaminyl-(1->3)-alpha-D-galactosyl-(1->4)-beta-D-galactosyl-(1->4)-beta-D-glucosylceramide [cytoplasm] <-> N-acetyl-beta-D-galactosaminyl-(1->3)-alpha-D-galactosyl-(1->4)-beta-D-galactosyl-(1->4)-beta-D-glucosylceramide [extracellular space]
   Note: unknown mechanism for transport - not known if it is energy dependent or not, recycling and IC transport is important to get it to other areas of the cell (e.g. plasma membrane) - The goal of this transporter is to get globoside to the EC plasma membrane NJ

1243. gd1b2 hs transport
   GD1beta [cytoplasm] <-> GD1beta [extracellular space]
   Evidence: PMID 8206147
   Note: unknown mechanism for transport - intracellular transport occurs, most details are unknown - see for example Varki glycobiology text or numerous reviews (PMID: 8206147) - extracellular transport is also made available since metabolites can get to outer plasma membrane NJ

1244. gd1c hs  transport
   GD1c [cytoplasm] <-> GD1c [extracellular space]
   Evidence: PMID 8206147
   Note: unknown mechanism for transport - intracellular transport occurs, most details are unknown - see for example Varki glycobiology text or numerous reviews (PMID: 8206147) - extracellular transport is also made available since metabolites can get to outer plasma membrane NJ

1245. glucose transport via membrane vesicle
   D-glucopyranose [endoplasmic reticulum] -> D-glucopyranose [extracellular space]
   Evidence: PMID 11882499

1246. L-glycerate export
   glycerate [cytoplasm] -> glycerate [extracellular space]
   Evidence: PMID 9604805

1247. gp1calpha hs transport
   GP1c alpha [cytoplasm] <-> GP1c alpha [extracellular space]
   Evidence: PMID 8206147
   Note: unknown mechanism for transport - intracellular transport occurs, most details are unknown - see for example Varki glycobiology text or numerous reviews (PMID: 8206147) - extracellular transport is also made available since metabolites can get to outer plasma membrane NJ

1248. gp1c hs transport
   GP1c [cytoplasm] <-> GP1c [extracellular space]
   Evidence: PMID 8206147
   Note: unknown mechanism for transport - intracellular transport occurs, most details are unknown - see for example Varki glycobiology text or numerous reviews (PMID: 8206147) - extracellular transport is also made available since metabolites can get to outer plasma membrane NJ

1249. gq1balpha hs transport
   GQ1balpha [cytoplasm] <-> GQ1balpha [extracellular space]
   Evidence: PMID 8206147
   Note: unknown mechanism for transport - intracellular transport occurs, most details are unknown - see for example Varki glycobiology text or numerous reviews (PMID: 8206147) - extracellular transport is also made available since metabolites can get to outer plasma membrane NJ

1250. gq1b hs transport
   GQ1b [cytoplasm] <-> GQ1b [extracellular space]
   Evidence: PMID 8206147
   Note: unknown mechanism for transport - intracellular transport occurs, most details are unknown - see for example Varki glycobiology text or numerous reviews (PMID: 8206147) - extracellular transport is also made available since metabolites can get to outer plasma membrane NJ

1251. guanosine facilated transport in cytosol
   guanosine [extracellular space] <-> guanosine [cytoplasm]
   Genes: SLC29A1 [HGNC:11003] or SLC29A2 [HGNC:11004]
   Evidence: PMID 10722669, 12838422

1252. gt1a hs transport
   alpha-Neu5Ac-(2->8)-alpha-Neu5Ac-(2->3)-beta-Gal-(1->3)-beta-GalNAc-(1->4)-[alpha-Neu5Ac-(2->3)]-beta-Gal-(1->4)-beta-Glc-(1<->1')-Cer [cytoplasm] <-> alpha-Neu5Ac-(2->8)-alpha-Neu5Ac-(2->3)-beta-Gal-(1->3)-beta-GalNAc-(1->4)-[alpha-Neu5Ac-(2->3)]-beta-Gal-(1->4)-beta-Glc-(1<->1')-Cer [extracellular space]
   Evidence: PMID 8206147
   Note: unknown mechanism for transport - intracellular transport occurs, most details are unknown - see for example Varki glycobiology text or numerous reviews (PMID: 8206147) - extracellular transport is also made available since metabolites can get to outer plasma membrane NJ

1253. Guanine transport
   guanine [extracellular space] <-> guanine [cytoplasm]
   Genes: SLC29A2 [HGNC:11004]
   Evidence: PMID 12006583, 12838422

1254. hydrogen peroxide transport via diffusion
   hydrogen peroxide [extracellular space] <-> hydrogen peroxide [cytoplasm]
   Evidence: PMID 2989289

1255. H2O transport via diffusion
   H2O [extracellular space] <-> H2O [cytoplasm]
   Genes: AQP1 [HGNC:633] or AQP2 [HGNC:634] or AQP4 [HGNC:637] or AQP5 [HGNC:638] or AQP8 [HGNC:642] or MIP [HGNC:7103]
   Evidence: PMID 14630322, 16079275, 16756992, 17513417, 19096783, 22248325, 24653705
   Note: renamed from H20t5 to H2Ot NCD

1256. xenobiotic transport
   umbelliferone [extracellular space] <-> umbelliferone [cytoplasm]
   Note: unknown mechanism, related cyp P450 metabolism reactions NJ

1257. hydroxylated estrogen derivative transport
   4,17 dihydroxy estradiol [cytoplasm] <-> 4,17 dihydroxy estradiol [extracellular space]
   Note: unknown mechanism, hydroxylated (inactivated) estrogen derivative needs to be exported NJ

1258. fatty acid transport via diffusion
   cerotate [extracellular space] <-> cerotate [cytoplasm]
   Evidence: PMID 11788354, 12864740

1259. hydroxyphenylacetate transport via diffusion
   4-hydroxyphenylacetate [cytoplasm] <-> 4-hydroxyphenylacetate [extracellular space]
   Evidence: PMID 3753983

1260. fatty acid transport via diffusion
   margarate [extracellular space] <-> margarate [cytoplasm]

1261. heparan sulfate transport, golgi to extracellular
   heparan sulfate proteoglycan [Golgi apparatus] -> heparan sulfate proteoglycan [extracellular space]

1262. xenobiotic transport
   6-hydroxypaclitaxel [extracellular space] <-> 6-hydroxypaclitaxel [cytoplasm]
   Note: unknown mechanism, related cyp P450 metabolism reactions NJ

1263. Hypoxanthine transport
   hypoxanthine [extracellular space] <-> hypoxanthine [cytoplasm]
   Genes: SLC29A2 [HGNC:11004]
   Evidence: PMID 12006583, 12838422

1264. Inosine transport (diffusion)
   inosine [extracellular space] <-> inosine [cytoplasm]
   Genes: SLC29A1 [HGNC:11003] or SLC29A2 [HGNC:11004]
   Evidence: PMID 10722669, 12838422

1265. keratan sulfate II (core2) transport, golgi to extracellular
   keratan sulfate II (core 2-linked) [Golgi apparatus] -> keratan sulfate II (core 2-linked) [extracellular space]

1266. keratan sulfate II (core4) transport, golgi to extracellular
   keratan sulfate II (core 4-linked) [Golgi apparatus] -> keratan sulfate II (core 4-linked) [extracellular space]

1267. keratan sulfate I transport, golgi to extracellular
   keratan sulfate I [Golgi apparatus] -> keratan sulfate I [extracellular space]

1268. lactose transport from Golgi to extracellular (via vesicle)
   lactose [Golgi apparatus] -> lactose [extracellular space]
   Note: this reaciton is only found in lactating mammary cells NCD

1269. leukotriene A4 transport, EC 1.1.1.27
   leukotriene A4(1-) [extracellular space] <-> leukotriene A4(1-) [cytoplasm]
   Genes: SLC22A10 [HGNC:18057]
   Evidence: PMID 15987839, 9927705

1270. leukotriene B4 transport
   leukotriene B4(1-) [extracellular space] <-> leukotriene B4(1-) [cytoplasm]
   Genes: SLC22A10 [HGNC:18057]

1271. leukotriene D4 transport
   leukotriene D4 [extracellular space] <-> leukotriene D4 [cytoplasm]
   Evidence: PMID 10358072, 12507753, 9334206

1272. leukotriene E4 transport
   leukotriene E4(1-) [extracellular space] <-> leukotriene E4(1-) [cytoplasm]
   Genes: SLC22A10 [HGNC:18057]

1273. xenobiotic transport
   limonene [extracellular space] <-> limonene [cytoplasm]
   Note: unknown mechanism, xenobiotic transport (original and metabolized) NJ

1274. fatty acid transport via diffusion
   linoelaidic acid (all trans C18:2) [extracellular space] <-> linoelaidic acid (all trans C18:2) [cytoplasm]
   Evidence: PMID 11788354, 12864740

1275. lysophosphatidylcholine transport
   1-lysophosphatidylcholine [extracellular space] <-> 1-lysophosphatidylcholine [cytoplasm]
   Evidence: PMID 9430701

1276. monoacylglycerol 2 transport, EC 1.2.1.5
   monoglyceride [extracellular space] <-> monoglyceride [cytoplasm]
   Evidence: PMID 10344773

1277. maltose transport (uniport)
   maltose [extracellular space] <-> maltose [cytoplasm]
   Genes: SLC2A3 [HGNC:11007]
   Evidence: PMID 10421229, 12750891, 3170580, 8504756, 9230074

1278. Methanol diffusion
   methanol [extracellular space] <-> methanol [cytoplasm]

1279. metanephrine secretion via secretory vesicle (ATP driven)
   H2O [cytoplasm] + ATP(4-) [cytoplasm] + L-Metanephrine [cytoplasm] -> ADP(3-) [cytoplasm] + H+ [cytoplasm] + phosphate [cytoplasm] + L-Metanephrine [extracellular space]
   Note: metanephrine vesicular, ATP dependent transport - no strict evidence for this mode, added by analogy to adrnl vesicular transport reaction (both catechols that must be secreted out of the cell). NJ

1280. 3-mercaptolactate-cysteine disulfide transport, extracellular
   3-mercaptolactate-cysteine disulfide [cytoplasm] -> 3-mercaptolactate-cysteine disulfide [extracellular space]
   Evidence: PMID 6945862
   Note: excretion of 3-mercaptolactate-cysteine disulfide (PMID: 6945862) MM

1281. Methylglyoxal transport (cytosol to extracellular)
   methylglyoxal [cytoplasm] -> methylglyoxal [extracellular space]

1282. n2m2nmasn transport, Golgi to extracellular
   N-Acetyl-beta-D-glucosaminyl-1,2-alpha-D-mannosyl-1,3-(N-acetyl-beta-D-glucosaminyl-1,2-alpha-D-mannosyl-1,6)-(N-acetyl-beta-D-glucosaminyl-1,4)-beta-D-mannosyl-1,4-N-acetyl-beta-D-glucosaminyl-R [Golgi apparatus] -> N-Acetyl-beta-D-glucosaminyl-1,2-alpha-D-mannosyl-1,3-(N-acetyl-beta-D-glucosaminyl-1,2-alpha-D-mannosyl-1,6)-(N-acetyl-beta-D-glucosaminyl-1,4)-beta-D-mannosyl-1,4-N-acetyl-beta-D-glucosaminyl-R [extracellular space]

1283. ammonia transport via proton antiport
   ammonium [cytoplasm] + H+ [extracellular space] <-> H+ [cytoplasm] + ammonium [extracellular space]
   Genes: RHAG [HGNC:10006] or RHBG [HGNC:14572]
   Evidence: PMID 10444453, 11024028, 12920597, 1417776, 14966114, 15284342, 8595899

1284. xenobiotic transport
   naphthalene [extracellular space] <-> naphthalene [cytoplasm]
   Note: unknown mechanism, related cyp P450 metabolism reactions NJ

1285. norepinephrine sulfate transport (diffusion)
   Sulfate derivative of norepinephrine [cytoplasm] -> Sulfate derivative of norepinephrine [extracellular space]

1286. superoxide anion transport via diffusion (extracellular)
   superoxide [cytoplasm] <-> superoxide [extracellular space]
   Evidence: PMID 12939409

1287. o2 transport (diffusion)
   dioxygen [extracellular space] <-> dioxygen [cytoplasm]
   Note: tv renamed from O2TP to O2t to avoid confusion with transport reaction from cytosol to peroxisome NCD

1288. oagd3 hs transport
   9-O-Acetylated GD3 [cytoplasm] <-> 9-O-Acetylated GD3 [extracellular space]
   Evidence: PMID 8206147
   Note: unknown mechanism for transport - intracellular transport occurs, most details are unknown - see for example Varki glycobiology text or numerous reviews (PMID: 8206147) - extracellular transport is also made available since metabolites can get to outer plasma membrane NJ

1289. oagt3 hs transport
   9-O-Acetylated GT3 [cytoplasm] <-> 9-O-Acetylated GT3 [extracellular space]
   Evidence: PMID 8206147
   Note: unknown mechanism for transport - intracellular transport occurs, most details are unknown - see for example Varki glycobiology text or numerous reviews (PMID: 8206147) - extracellular transport is also made available since metabolites can get to outer plasma membrane NJ

1290. Octanoate transport via diffusion
   octanoate [extracellular space] <-> octanoate [cytoplasm]

1291. xenobiotic transport
   Omeprazole c [extracellular space] <-> Omeprazole c [cytoplasm]
   Note: unknown mechanism, related cyp P450 metabolism reactions NJ

1292. xenobiotic transport
   naphthalene 1,2-oxide [extracellular space] <-> naphthalene 1,2-oxide [cytoplasm]
   Note: unknown mechanism, related cyp P450 metabolism reactions NJ

1293. 1-alkyl 2-acteylglycerol 3-phosphocholine transport
   2-acetyl-1-alkyl-sn-glycero-3-phosphocholine [extracellular space] <-> 2-acetyl-1-alkyl-sn-glycero-3-phosphocholine [cytoplasm]

1294. phosphatidylethanolamine flippase, EC 3.6.3.1
   H2O [cytoplasm] + ATP(4-) [cytoplasm] + phosphatidylethanolamine [extracellular space] -> ADP(3-) [cytoplasm] + H+ [cytoplasm] + phosphate [cytoplasm] + phosphatidylethanolamine [cytoplasm]
   Genes: ATP8A1 [HGNC:13531] or ATP10A [HGNC:13542] or ABCB4 [HGNC:45]
   Evidence: PMID 10856717, 10198212, 11353404
   Note: See PMID: 10856717 - flippase activity NJ

1295. phosphatidylethanolamine transport
   phosphatidylethanolamine [extracellular space] <-> phosphatidylethanolamine [cytoplasm]
   Evidence: PMID 11591435, 12814641, 15599942, 1679347, 7487879, 8188243

1296. xenobiotic transport
   perillyl alcohol [extracellular space] <-> perillyl alcohol [cytoplasm]
   Note: unknown mechanism, xenobiotic transport (original and metabolized) NJ

1297. phosphatidylglycerol transport, EC 3.1.3.18
   phosphatidylglycerol(1-) [extracellular space] <-> phosphatidylglycerol(1-) [cytoplasm]
   Evidence: PMID 2164460, 6290284

1298. PHEACGLN extracellular transport via diffusion
   N(2)-phenylacetyl-L-glutaminate [cytoplasm] <-> N(2)-phenylacetyl-L-glutaminate [extracellular space]
   Evidence: PMID 14681857

1299. fatty acid transport via diffusion
   phytanate [extracellular space] <-> phytanate [cytoplasm]

1300. Progesterone transport
   progesterone [extracellular space] <-> progesterone [cytoplasm]

1301. phosphatidylserine flippase
   H2O [cytoplasm] + ATP(4-) [cytoplasm] + phosphatidyl-L-serine(1-) [extracellular space] -> ADP(3-) [cytoplasm] + H+ [cytoplasm] + phosphate [cytoplasm] + phosphatidyl-L-serine(1-) [cytoplasm]
   Genes: ATP8A1 [HGNC:13531] or ATP10A [HGNC:13542]
   Evidence: PMID 10856717, 10198212, 11353404
   Note: See PMID: 10856717 - flippase activity NJ

1302. phosphatidylserine transport, EC 2.7.8.8
   phosphatidyl-L-serine(1-) [extracellular space] <-> phosphatidyl-L-serine(1-) [cytoplasm]

1303. fatty acid transport via diffusion
   pentadecanoic acid [extracellular space] <-> pentadecanoic acid [cytoplasm]

1304. pyridoxamine transport via diffusion
   pyridoxaminium(1+) [extracellular space] <-> pyridoxaminium(1+) [cytoplasm]
   Evidence: PMID 6380540

1305. pyridoxine transport via diffusion
   pyridoxine [extracellular space] <-> pyridoxine [cytoplasm]
   Evidence: PMID 6380540

1306. Pyridoxal transport
   pyridoxal [extracellular space] <-> pyridoxal [cytoplasm]
   Evidence: PMID 6380540

1307. ribitol transport via passive diffusion
   D-ribitol [cytoplasm] -> D-ribitol [extracellular space]
   Evidence: PMID 15234337

1308. fatty acid retinol efflux
   fatty acid retinol [cytoplasm] -> fatty acid retinol [extracellular space]
   Evidence: PMID 1503811

1309. fatty acid retinol efflux (9-cis)
   fatty acid 9-cis-retinol [cytoplasm] -> fatty acid 9-cis-retinol [extracellular space]
   Evidence: PMID 1503811

1310. fatty acid retinol efflux (11-cis)
   fatty acid 11-cis-retinol [cytoplasm] -> fatty acid 11-cis-retinol [extracellular space]
   Evidence: PMID 1503811

1311. retinoyl glucuronide efflux
   1-O-all-trans-retinoyl-beta-glucuronic acid [cytoplasm] -> 1-O-all-trans-retinoyl-beta-glucuronic acid [extracellular space]
   Evidence: PMID 1503811

1312. retinol trasnport by STRA6
   All-trans-Retinol [extracellular space] -> All-trans-Retinol [cytoplasm]
   Genes: (STRA6 [HGNC:30650] and RBP1 [HGNC:9919] and RBP4 [HGNC:9922]) or (STRA6 [HGNC:30650] and RBP2 [HGNC:9920] and RBP4 [HGNC:9922])
   Evidence: PMID 21368206, 21482409, 24653705
   Note: circulating retinol is bound to the retinol binding protein-4 with high affinity forming retinol-RBP complex, STRA6 acts as a transporter of this complex and further activates signaling cascades (PMID: 21368206). after entry into the enterocytes, the CRBP

1313. ribose transport via diffusion
   D-ribose [extracellular space] <-> D-ribose [cytoplasm]
   Evidence: PMID 15234337

1314. ribose transport in via proton symporter
   H+ [extracellular space] + D-ribose [extracellular space] -> H+ [cytoplasm] + D-ribose [cytoplasm]
   Evidence: PMID 15234337

1315. s2l2fn2m2masn transport, Golgi to extracellular
   PA6 [Golgi apparatus] -> PA6 [extracellular space]

1316. Sarcosine transport (extracellular to cytosol)
   sarcosine [extracellular space] -> sarcosine [cytoplasm]
   Evidence: PMID 5096515

1317. sphingosylphosphorylcholine transport (diffusion)
   sphingosylphosphocholine acid [cytoplasm] <-> sphingosylphosphocholine acid [extracellular space]
   Evidence: PMID 12069827

1318. sph1p transport
   sphinganine 1-phosphate(1-) [cytoplasm] <-> sphinganine 1-phosphate(1-) [extracellular space]
   Evidence: PMID 15585321
   Note: unknown mechanism for transport, may be vesicular/caveolar/other ... intracellular transport and extracellular export mechanisms must exist - see for example: PMID: 15585321 NJ

1319. sphingosine-1-phosphate transport
   sphingosine 1-phosphate(1-) [cytoplasm] <-> sphingosine 1-phosphate(1-) [extracellular space]
   Evidence: PMID 10751414
   Note: unknown mechanism, however sphs1p is known to have intracellular and extracellular activity and signal transduction functions (PMID: 10751414). NJ

1320. D-tagatose uptake via diffusion
   D-tagatose [extracellular space] -> D-tagatose [cytoplasm]

1321. xenobiotic transport
   paclitaxel [extracellular space] <-> paclitaxel [cytoplasm]
   Note: unknown mechanism, related cyp P450 metabolism reactions NJ

1322. Thiocyanate transport via diffusion (cytosol to extracellular)
   thiocyanate [cytoplasm] -> thiocyanate [extracellular space]
   Evidence: PMID 6351723
   Note: thiocyanate is found excreted in urine (PMID: 6351723) MM

1323. fatty acid transport via diffusion
   (6Z,9Z,12Z,15Z,18Z,21Z)-tetracosahexaenoate [extracellular space] <-> (6Z,9Z,12Z,15Z,18Z,21Z)-tetracosahexaenoate [cytoplasm]
   Evidence: PMID 11788354, 12864740

1324. fatty acid transport via diffusion
   (6Z,9Z,12Z,15Z,18Z)-tetracosapentaenoate [extracellular space] <-> (6Z,9Z,12Z,15Z,18Z)-tetracosapentaenoate [cytoplasm]
   Evidence: PMID 11788354, 12864740

1325. fatty acid transport via diffusion
   tetracosapentaenoic acid, n-6 [extracellular space] <-> tetracosapentaenoic acid, n-6 [cytoplasm]
   Evidence: PMID 11788354, 12864740

1326. fatty acid transport via diffusion
   tetracosatetraenoic acid n-6 [extracellular space] <-> tetracosatetraenoic acid n-6 [cytoplasm]
   Evidence: PMID 11788354, 12864740

1327. tetrahydrofolate transport via anion exchange
   H2O [cytoplasm] + (6S)-5,6,7,8-tetrahydrofolate(2-) [extracellular space] <-> H2O [extracellular space] + (6S)-5,6,7,8-tetrahydrofolate(2-) [cytoplasm]
   Genes: SLC19A1 [HGNC:10937]
   Evidence: PMID 11375437, 14770311

1328. Thiamine monophosphate transport in via anion antiport
   H2O [cytoplasm] + thiamine(1+) monophosphate(2-) [extracellular space] <-> H2O [extracellular space] + thiamine(1+) monophosphate(2-) [cytoplasm]
   Genes: SLC19A1 [HGNC:10937]
   Evidence: PMID 10542220, 14770311

1329. Thiamine triphosphate transport in via anion antiport
   3 H2O [extracellular space] + thiamine(1+) triphosphate(4-) [cytoplasm] -> 3 H2O [cytoplasm] + thiamine(1+) triphosphate(4-) [extracellular space]
   Genes: SLC19A1 [HGNC:10937]
   Evidence: PMID 10542220, 14770311

1330. thymd transport
   thymidine [extracellular space] -> thymidine [cytoplasm]
   Genes: SLC29A1 [HGNC:11003] or SLC29A2 [HGNC:11004]
   Evidence: PMID 10722669, 12838422, 9693094

1331. thymine reversible transport via facilated diffusion
   thymine [extracellular space] <-> thymine [cytoplasm]
   Genes: SLC29A2 [HGNC:11004]
   Evidence: PMID 12006583, 12838422

1332. fatty acid transport via diffusion
   all-cis-5,8,11,14,17-icosapentaenoate [extracellular space] <-> all-cis-5,8,11,14,17-icosapentaenoate [cytoplasm]
   Evidence: PMID 11788354, 12864740

1333. xenobiotic transport
   Tolbutamide c [extracellular space] <-> Tolbutamide c [cytoplasm]
   Note: unknown mechanism, related cyp P450 metabolism reactions NJ

1334. Triiodothyronine sulfate transport (diffusion)
   3,3',5-triiodo-L-thyronine sulfate [cytoplasm] -> 3,3',5-triiodo-L-thyronine sulfate [extracellular space]
   Note: SAB excretion

1335. glucuronidated compound transport
   H2O [cytoplasm] + ATP(4-) [cytoplasm] + testosterone 17-glucosiduronic acid [cytoplasm] -> ADP(3-) [cytoplasm] + H+ [cytoplasm] + phosphate [cytoplasm] + testosterone 17-glucosiduronic acid [extracellular space]
   Genes: ABCC1 [HGNC:51]
   Note: for MDR transport NJ

1336. sulfonated testosterone transport
   testosterone sulfate [cytoplasm] <-> testosterone sulfate [extracellular space]
   Note: unknown mechanism - presumed excretion of sulfonated testosterone NJ

1337. Testosterone transport, EC 2.8.2.2
   testosterone [extracellular space] <-> testosterone [cytoplasm]
   Evidence: PMID 1588921, 16399349

1338. thromboxane A2 transport
   thromboxane A2(1-) [extracellular space] <-> thromboxane A2(1-) [cytoplasm]
   Note: unknown mechanism for transport - known to be secreted from cells - unknown mechanism or pathway, TXA2tc -> TXA2te to get to EC space NJ

1339. Tyramine O-sulfate transport (diffusion)
   Tyramine O-sulfate [cytoplasm] -> Tyramine O-sulfate [extracellular space]
   Note: SAB excretion of tyramine sulfate

1340. uracil transport via facilated diffusion
   uracil [extracellular space] <-> uracil [cytoplasm]
   Genes: SLC29A2 [HGNC:11004]
   Evidence: PMID 12006583, 12838422

1341. urate export from cytosol
   7,9-dihydro-1H-purine-2,6,8(3H)-trione [cytoplasm] -> 7,9-dihydro-1H-purine-2,6,8(3H)-trione [extracellular space]

1342. Urea transport via facilitate diffusion
   Urea [extracellular space] <-> Urea [cytoplasm]
   Genes: SLC14A1 [HGNC:10918] or SLC14A2 [HGNC:10919] or SLC5A1 [HGNC:11036] or SLC5A5 [HGNC:11040]
   Evidence: PMID 10893432, 11024018, 11034615, 12679487, 12748858, 12856182, 2490366, 8063771, 8559252, 8806637, 9341168

1343. urea, water cotransport
   H2O [extracellular space] + Urea [extracellular space] <-> H2O [cytoplasm] + Urea [cytoplasm]
   Genes: SLC5A1 [HGNC:11036]
   Evidence: PMID 11024018, 11034615, 12748858, 2490366, 8063771

1344. fatty acid transport via diffusion
   trans-vaccenate [extracellular space] <-> trans-vaccenate [cytoplasm]
   Evidence: PMID 11788354, 12864740

1345. Vitamin D2 release
   vitamin D2 [cytoplasm] -> vitamin D2 [extracellular space]
   Note: I am not sure how vitamin D3 is released from Skin cells based on Vitamins, G.F.M. Ball,2004, Blackwell publishing, 1st ed (book) pg.193 IT

1346. Vitamin D3 release
   calciol [cytoplasm] -> calciol [extracellular space]
   Note: I am not sure how vitamin D3 is released from Skin cells based on Vitamins, G.F.M. Ball,2004, Blackwell publishing, 1st ed (book) pg.193 IT

1347. xenobiotic transport
   3-hydroxypalmitic acid [extracellular space] <-> 3-hydroxypalmitic acid [cytoplasm]
   Note: unknown mechanism, related cyp P450 metabolism reactions NJ

1348. xenobiotic transport
   16-hydroxypalmitate [extracellular space] <-> 16-hydroxypalmitate [cytoplasm]
   Note: unknown mechanism, related cyp P450 metabolism reactions NJ

1349. omega hydroxy testosterone transport
   19-hydroxytestosterone [cytoplasm] <-> 19-hydroxytestosterone [extracellular space]
   Note: details of metabolism, etc are unknown - allwoed to be exported presently - unknown mechanism NJ

1350. xenobiotic transport
   omega hydroxy tetradecanoate (n-C14:0) [extracellular space] <-> omega hydroxy tetradecanoate (n-C14:0) [cytoplasm]
   Note: unknown mechanism, related cyp P450 metabolism reactions NJ

1351. 24 trihydroxy cholesterol transport
   (24S)-7alpha,24-dihydroxycholesterol [cytoplasm] <-> (24S)-7alpha,24-dihydroxycholesterol [extracellular space]
   Note: unknown mechanism NJ

1352. 25 trihydroxy cholesterol transport
   7alpha,25-dihydroxycholesterol [cytoplasm] <-> 7alpha,25-dihydroxycholesterol [extracellular space]
   Note: unknown mechanism NJ

1353. 27 trihydroxy cholesterol transport
   7alpha,26-dihydroxycholesterol [cytoplasm] <-> 7alpha,26-dihydroxycholesterol [extracellular space]
   Note: unknown mechanism NJ

1354. D-xylose reversible transport
   aldehydo-D-xylose [extracellular space] <-> aldehydo-D-xylose [cytoplasm]
   Genes: SLC2A3 [HGNC:11007]
   Evidence: PMID 10421229, 12750891, 3170580, 8504756, 9230074

1355. Xylitol transport via passive diffusion
   xylitol [extracellular space] <-> xylitol [cytoplasm]
   Evidence: PMID 6821187

1356. gamma-Tocopherol (Vit. E) transport
   gamma-tocopherol [extracellular space] -> gamma-tocopherol [cytoplasm]

1357. ATP-binding Cassette (ABC) TCDB:3.A.1.208.9
   H2O [endoplasmic reticulum] + ATP(4-) [endoplasmic reticulum] + bis(beta-glucosyluronate)bilirubin [endoplasmic reticulum] -> ADP(3-) [endoplasmic reticulum] + bis(beta-glucosyluronate)bilirubin [extracellular space] + H+ [endoplasmic reticulum] + phosphate [endoplasmic reticulum]
   Genes: ABCC3 [HGNC:54]
   Evidence: PMID 16847695, 16983557

1358. Facilitated diffusion
   FAD [extracellular space] <-> FAD [cytoplasm]
   Evidence: PMID 14977409, 17466261

1359. Diffusion
   pyridoxal 5'-phosphate(2-) [extracellular space] <-> pyridoxal 5'-phosphate(2-) [cytoplasm]
   Evidence: PMID 14977409

1360. Facilitated diffusion
   UTP(4-) [cytoplasm] <-> UTP(4-) [extracellular space]
   Evidence: PMID 179827, 9305892

1361. ATP-binding Cassette (ABC) TCDB:3.A.1.204.5
   H2O [endoplasmic reticulum] + ATP(4-) [endoplasmic reticulum] + cholesterol [endoplasmic reticulum] -> ADP(3-) [endoplasmic reticulum] + H+ [endoplasmic reticulum] + phosphate [endoplasmic reticulum] + cholesterol [extracellular space]
   Genes: ABCG5 [HGNC:13886] and ABCG8 [HGNC:13887]
   Evidence: PMID 15209530

1362. Free diffusion
   hydrosulfide [cytoplasm] <-> hydrosulfide [extracellular space]
   Evidence: PMID 11023036, 12739169, 12856180, 12883891, 1554704, 18021224, 4553030, 793184, 8725559, 8781017

1363. folate transport by folate receptors
   folic acid [extracellular space] -> folic acid [cytoplasm]
   Genes: FOLR1 [HGNC:3791] or FOLR2 [HGNC:3793] or FOLR3 [HGNC:3795]
   Evidence: PMID 24653705
   Note: the folate receptor is encoded by atleast 3 genes, most tissues expressing the alpha form. The folate receptor like protein mediates unidirectional flux following internalization of the folate-receptor complex. (Janos Zempleni, Robert B. Rucker, Donald B

1364. Vesicular transport
   H2O [peroxisome] + ATP(4-) [peroxisome] + taurocholate [peroxisome] -> H+ [peroxisome] + ADP(3-) [peroxisome] + phosphate [peroxisome] + taurocholate [extracellular space]
   Evidence: PMID 12663868, 14716480, 15209530, 15297262, 1599411, 17416343, 9068608

1365. Vesicular transport
   H2O [peroxisome] + ATP(4-) [peroxisome] + taurochenodeoxycholate [peroxisome] -> H+ [peroxisome] + ADP(3-) [peroxisome] + phosphate [peroxisome] + taurochenodeoxycholate [extracellular space]
   Evidence: PMID 15297262, 17416343

1366. Transport reaction
   Xanthurenic acid [cytoplasm] <-> Xanthurenic acid [extracellular space]
   Evidence: PMID 18124509, 6027578

1367. ATP Exporter (ATP-E) TCDB:9.A.6.1.1
   ATP(4-) [cytoplasm] <-> ATP(4-) [extracellular space]
   Evidence: PMID 10913128, 11147574, 11557556, 12269403, 14613890, 15210701, 15958381, 17124168, 179827, 18697206, 3031070, 3244197, 9305892

1368. Phosphopantetheine Adenylyltransferase, Extracellular, EC 2.7.7.3
   H+ + ATP(4-) + pantetheine 4'-phosphate(2-) <-> diphosphate(3-) + 3'-dephospho-CoA(2-)  (extracellular space)

1369. Free diffusion, EC 4.2.1.1
   formaldehyde [extracellular space] <-> formaldehyde [cytoplasm]
   Evidence: PMID 10938543, 11493685, 12713833, 12747791, 14640555, 17259996, 17504134, 17826101, 7011879, 7672338

1370. Facilitated diffusion, EC 4.2.1.1
   phosphate [cytoplasm] -> phosphate [extracellular space]
   Evidence: PMID 10938543, 11493685, 12713833, 12747791, 14640555, 17259996, 17504134, 17826101, 7011879, 7672338

1371. Utilized transport
   glutathionate(1-) [cytoplasm] -> glutathionate(1-) [extracellular space]
   Evidence: PMID 15845416

1372. Utilized transport
   bilirubin(2-) [extracellular space] -> bilirubin(2-) [cytoplasm]
   Evidence: PMID 11023036, 12739169, 12856180, 12883891, 1554704, 18021224, 4553030, 793184, 8725559, 8781017

1373. ATP-binding Cassette (ABC) TCDB:3.A.1.211.1
   H2O [cytoplasm] + ATP(4-) [cytoplasm] + palmitate [cytoplasm] -> ADP(3-) [cytoplasm] + H+ [cytoplasm] + phosphate [cytoplasm] + palmitate [extracellular space]
   Genes: ABCA1 [HGNC:29]
   Evidence: PMID 16858612

1374. ATP-binding Cassette (ABC) TCDB:3.A.1.211.1
   H2O [cytoplasm] + ATP(4-) [cytoplasm] + lignocerate [cytoplasm] -> ADP(3-) [cytoplasm] + H+ [cytoplasm] + phosphate [cytoplasm] + lignocerate [extracellular space]
   Genes: ABCA1 [HGNC:29]
   Evidence: PMID 16858612

1375. ATP-binding Cassette (ABC) TCDB:3.A.1.211.1
   H2O [cytoplasm] + ATP(4-) [cytoplasm] + GM4-pool [cytoplasm] -> ADP(3-) [cytoplasm] + H+ [cytoplasm] + phosphate [cytoplasm] + GM4-pool [extracellular space]
   Genes: ABCA1 [HGNC:29]
   Evidence: PMID 16858612

1376. ATP-binding Cassette (ABC) TCDB:3.A.1.211.1
   H2O [cytoplasm] + ATP(4-) [cytoplasm] + decanoate [cytoplasm] -> ADP(3-) [cytoplasm] + H+ [cytoplasm] + phosphate [cytoplasm] + decanoate [extracellular space]
   Evidence: PMID 16858612

1377. ATP-binding Cassette (ABC) TCDB:3.A.1.208.15
   H2O [cytoplasm] + ATP(4-) [cytoplasm] + glutathionate(1-) [cytoplasm] -> ADP(3-) [cytoplasm] + H+ [cytoplasm] + phosphate [cytoplasm] + glutathionate(1-) [extracellular space]
   Genes: ABCC5 [HGNC:56]
   Evidence: PMID 16858612